Reaction catalysed:
- uridine(746) in 23S rRNA = pseudouridine(746) in 23S rRNA
Rhea reactions: uridine(746) in 23S rRNA = pseudouridine(746) in 23S rRNA (RHEA:42548)

Swiss-Prot proteins (13 in 13 organisms):
- Escherichia coli (strain K12): rluA (P0AA37)
- Escherichia coli O157:H7: rluA (Q8XA10)
- Escherichia coli O6:H1 (strain CFT073 / ATCC 700928 / UPEC): rluA (Q8FL93)
- Haemophilus ducreyi (strain 35000HP / ATCC 700724): rluA (P59831)
- Haemophilus influenzae (strain ATCC 51907 / DSM 11121 / KW20 / Rd): rluA (P44782)
- Pasteurella multocida (strain Pm70): rluA (Q9CK02)
- Salmonella typhi: rluA (Q8Z9J5)
- Salmonella typhimurium (strain LT2 / SGSC1412 / ATCC 700720): rluA (Q8ZRV9)
- Shigella flexneri: rluA (P0AA38)
- Vibrio cholerae serotype O1 (strain ATCC 39315 / El Tor Inaba N16961): rluA (Q9KP71)
- Vibrio parahaemolyticus serotype O3:K6 (strain RIMD 2210633): rluA (Q87LD3)
- Vibrio vulnificus (strain CMCP6): rluA (Q8DCG0)
- Yersinia pestis: rluA (Q8ZIK1)

This is EC 5.4.99.29, 23S rRNA pseudouridine(746) synthase.
Other names: 23S RNA Psi(746) synthase
Class: Isomerases (EC 5.-.-.-) > Intramolecular transferases (EC 5.4.-.-) > Transferring other groups (EC 5.4.99.-)
Comments:
- RluA is the sole protein responsible for the in vivo formation of 23S RNA pseudouridine(746).
- The dual-specificity enzyme also catalyzes the formation of uridine(32) in tRNA. cf. EC 5.4.99.28.
